Organism: Homo sapiens

Regulation collected from pathway and interaction resources:
Binding partners, no direction known: CEP55 [HPRD, SPIKE; PMID 17853893]; TSG101 [HINT, HPRD, Wang; PMID 15218037, 33961781]

Intercellular roles and location: intracellular

Target: VPS37D
Identifier: Q86XT2
Protein name: Vacuolar protein sorting-associated protein 37D